Complex: Replication protein A complex, RPA4 variant
Organism: Homo sapiens
Complex Portal accession: CPX-1879
Also called: Alternative replication protein A complex; aRPA complex

Single-stranded DNA binding protein complex involved in processes that involve single-stranded DNA (ssDNA) by binding to and protecting exposed ssDNA from nucleases and preventing formation of secondary structures. Forms a physical platform to recruit other factors to the DNA involved in DNA repair. Involved in DNA repair via support for DNA synthesis by DNA polymerase delta (CPX-2097) in the presence of PCNA (CPX-538) and RFC (CPX-415). The complex does not play a role in chromosomal DNA replication or cell cycle progression through S-phase. This appears to be due to a reduced interaction with DNA polymerase alpha:primase (CPX-2087), required for DNA replication initiation.

Gene Ontology: DNA replication factor A complex (GO:0005662); DNA repair (GO:0006281); single-stranded DNA binding (GO:0003697)

Components:
- RPA1 (Replication protein A 70 kDa DNA-binding subunit, UniProt P27694)
- RPA3 (Replication protein A 14 kDa subunit, UniProt P35244)
- RPA4 (Replication protein A 30 kDa subunit, UniProt Q13156)

Evidence: physical interaction evidence used in manual assertion (ECO:0000353); intact:EBI-26369001
References: PMID 20545304, PMID 7760808